# GRIN1
Organism: Homo sapiens
Identifier: Q05586
Protein name: Glutamate receptor ionotropic, NMDA 1

Regulation collected from pathway and interaction resources:
DLG4 (MAGUK scaffold protein DLG4) activates GRIN1 [DOMINO, HPRD, KEGG, LMPID, SPIKE; PMID 11937501, 11506858, 12068077, 14732708, 15030493, 16767099, 9009191, 9502803, 10336672, 11163274, 7569905]
GRIN2B (Glutamate receptor ionotropic, NMDA 2B) activates GRIN1 [BioGRID, HINT, HPRD, Wang; PMID 19487695, 15888440, 34321660, 12191494, 15030493, 8139656]
PRKCA (Protein kinase C alpha type) activates GRIN1 [HPRD, PhosphoSite, SIGNOR, phosphoELM; PMID 10049997, 14973229, 8316301, 9030583, 93302854, 15936117]
GRIN2C (Glutamate receptor ionotropic, NMDA 2C) activates GRIN1 [HINT, SIGNOR; PMID 36309015, 19477150]
PRKCB (Protein kinase C beta type) acts on GRIN1 [HPRD, NetworKIN, PhosphoPoint, PhosphoSite, phosphoELM; PMID 10862698, 17570479]
PRKCG (Protein kinase C gamma type) activates GRIN1 [HPRD, PhosphoPoint, PhosphoSite, SIGNOR, iPTMnet, phosphoELM; PMID 10862698, 15936117]
RPS6KA3 (Ribosomal protein S6 kinase alpha-3) acts on GRIN1 [HPRD, NetworKIN, PhosphoPoint; PMID 10862698, 17570479]
CAMK2A (Calcium/calmodulin-dependent protein kinase type II subunit alpha) acts on GRIN1 [HPRD, PhosphoPoint; PMID 10862698]
CIT (Citron Rho-interacting kinase) acts on GRIN1 [HPRD, PhosphoPoint; PMID 10862698]
EPHB2 (Ephrin type-B receptor 2) acts on GRIN1 [HPRD, PhosphoPoint; PMID 11754835]
EPHB4 (Ephrin type-B receptor 4) acts on GRIN1 [HPRD, PhosphoPoint; PMID 11136979]
LNX1 (E3 ubiquitin-protein ligase LNX) inhibits GRIN1 [Lit-BM-17, SIGNOR; PMID 22889411]
MAP2K2 (Dual specificity mitogen-activated protein kinase kinase 2) acts on GRIN1 [HPRD, PhosphoPoint; PMID 10862698]
PRKCE (Protein kinase C epsilon type) acts on GRIN1 [HPRD, PhosphoPoint, PhosphoSite, phosphoELM; PMID 10862698]
SRC (Proto-oncogene tyrosine-protein kinase Src) acts on GRIN1 [PhosphoSite, iPTMnet; PMID 21113815]
Signalling regulators without a cited paper, each acts on GRIN1: NEK6 [HPRD, PhosphoSite, iPTMnet, phosphoELM]; PRKCD [HPRD, PhosphoSite, phosphoELM]
Signalling regulators without a cited paper, each inhibits GRIN1: NRG1 [Wang]
Signalling regulators without a cited paper, each activates GRIN1: PDYN [KEGG]
SP1 (Transcription factor Sp1) induces transcription of GRIN1 [ExTRI, ReMap, TFactS, TRRUST, DoRothEA confidence B; PMID 11571288, 12425938, 15950782, 20381604, 7706322, 9748305]
REST (RE1-silencing transcription factor) represses transcription of GRIN1 [ENCODE-proximal, ExTRI, HOCOMOCO, JASPAR, NTNU.Curated, ReMap, TRRUST, DoRothEA confidence A; PMID 10640675, 12425938, 12887696, 15950782, 18557703]
CREB1 (Cyclic AMP-responsive element-binding protein 1) induces transcription of GRIN1 [ExTRI, NTNU.Curated; PMID 14720206, 15950782, 22035109]
FOSB (Protein FosB) induces transcription of GRIN1 [ExTRI, NTNU.Curated; PMID 9712664]
FOSB+JUN complex induces transcription of GRIN1 [ExTRI, NTNU.Curated; PMID 9712664]
FOSB+JUNB complex induces transcription of GRIN1 [ExTRI, NTNU.Curated; PMID 9712664]
FOSB+JUND complex induces transcription of GRIN1 [ExTRI, NTNU.Curated; PMID 9712664]
FOSL1+JUN complex induces transcription of GRIN1 [ExTRI, NTNU.Curated; PMID 9712664]
FOSL1+JUNB complex induces transcription of GRIN1 [ExTRI, NTNU.Curated; PMID 9712664]
FOSL1+JUND complex induces transcription of GRIN1 [ExTRI, NTNU.Curated; PMID 9712664]
FOSL2+JUN complex induces transcription of GRIN1 [ExTRI, NTNU.Curated; PMID 9712664]
FOSL2+JUNB complex induces transcription of GRIN1 [ExTRI, NTNU.Curated; PMID 9712664]
FOSL2+JUND complex induces transcription of GRIN1 [ExTRI, NTNU.Curated; PMID 9712664]
FOS+JUN complex induces transcription of GRIN1 [ExTRI, NTNU.Curated; PMID 9712664]
FOS+JUNB complex induces transcription of GRIN1 [ExTRI, NTNU.Curated; PMID 9712664]
FOS+JUND complex induces transcription of GRIN1 [ExTRI, NTNU.Curated; PMID 9712664]
HIF1A (Hypoxia-inducible factor 1-alpha) induces transcription of GRIN1 [ExTRI, TFe, DoRothEA confidence A; PMID 19109507]
JUN complex induces transcription of GRIN1 [ExTRI, NTNU.Curated; PMID 9712664]
JUNB complex induces transcription of GRIN1 [ExTRI, NTNU.Curated; PMID 9712664]
JUNB+JUND complex induces transcription of GRIN1 [ExTRI, NTNU.Curated; PMID 9712664]
JUND complex induces transcription of GRIN1 [ExTRI, NTNU.Curated; PMID 9712664]
JUN+JUNB complex induces transcription of GRIN1 [ExTRI, NTNU.Curated; PMID 9712664]
JUN+JUND complex induces transcription of GRIN1 [ExTRI, NTNU.Curated; PMID 9712664]
NFKB1 complex induces transcription of GRIN1 [ExTRI, TRRUST; PMID 15950782]
NFKB1 (Nuclear factor NF-kappa-B p105 subunit) induces transcription of GRIN1 [TRRUST, DoRothEA confidence D; PMID 15950782]
NFKB1+NFKB2 complex induces transcription of GRIN1 [ExTRI, TRRUST; PMID 15950782]
NFKB1+REL complex induces transcription of GRIN1 [ExTRI, TRRUST; PMID 15950782]
NFKB1+RELA complex induces transcription of GRIN1 [ExTRI, TRRUST; PMID 15950782]
NFKB1+RELB complex induces transcription of GRIN1 [ExTRI, TRRUST; PMID 15950782]
NFKB2 complex induces transcription of GRIN1 [ExTRI, TRRUST; PMID 15950782]
NFKB2+REL complex induces transcription of GRIN1 [ExTRI, TRRUST; PMID 15950782]
NFKB2+RELA complex induces transcription of GRIN1 [ExTRI, TRRUST; PMID 15950782]
NFKB2+RELB complex induces transcription of GRIN1 [ExTRI, TRRUST; PMID 15950782]
REL complex induces transcription of GRIN1 [ExTRI, TRRUST; PMID 15950782]
RELA complex induces transcription of GRIN1 [ExTRI, TRRUST; PMID 15950782]
RELA (Transcription factor p65) induces transcription of GRIN1 [TRRUST, DoRothEA confidence D; PMID 15950782]
RELA+RELB complex induces transcription of GRIN1 [ExTRI, TRRUST; PMID 15950782]
RELB complex induces transcription of GRIN1 [ExTRI, TRRUST; PMID 15950782]
REL+RELA complex induces transcription of GRIN1 [ExTRI, TRRUST; PMID 15950782]
REL+RELB complex induces transcription of GRIN1 [ExTRI, TRRUST; PMID 15950782]
Phosphorylation at Tyr837 by SRC [PhosphoSite]
Phosphorylation at Tyr858 by SRC [PhosphoSite]
Phosphorylation at Ser889 by PRKCA [KEA; PMID 8316301, 93302854]
Phosphorylation at Ser890 by PRKCA [KEA; PMID 10049997, 8316301, 9030583, 93302854]; PRKCG [SIGNOR; PMID 15936117]; NEK6 [PhosphoSite]
Phosphorylation at Ser896 by PRKCA [KEA, SIGNOR; PMID 10049997, 8316301, 9030583, 93302854, 15936117]
Phosphorylation at Ser897 by PRKCA [KEA; PMID 14973229, 8316301, 9030583, 93302854]
Phosphorylation at Ser910 by PRKCG [HPRD, phosphoELM]; PRKCA [HPRD, phosphoELM]; PRKCB [HPRD, phosphoELM]; PRKCD [HPRD, phosphoELM]; PRKCE [HPRD, phosphoELM]
Phosphorylation at Ser911 by PRKCG [HPRD, PhosphoSite, phosphoELM]; PRKCA [HPRD, PhosphoSite, phosphoELM]; NEK6 [HPRD, PhosphoSite, phosphoELM]; PRKCB [HPRD, PhosphoSite, phosphoELM]; PRKCD [HPRD, PhosphoSite, phosphoELM]; PRKCE [HPRD, PhosphoSite, phosphoELM]
Binding partners, no direction known: GRIN1 [HINT, HPRD; PMID 15888440, 30590034, 34186027, 34321660, 36309015, 36959261, 10862698, 14732708, 8625412]; GRIN2D [HINT, HPRD; PMID 36309015, 36959261, 12191494]; GRIN3A [BioGRID, HINT, HPRD; PMID 17997397, 38598639, 11160393, 11588171, 9620802]

Intercellular roles and location: cell surface, extracellular, intracellular, ion channel, peripheral, plasma membrane, receptor, transmembrane, transporter
NetPath pathways: Brain-derived neurotrophic factor (BDNF); Ghrelin